Regulon: HrcA regulon
Organism: Listeria seeligeri serovar 1/2b str. SLCC3954
Source: RegPrecise 3
Regulator type: Transcription factor
Regulation mode: repressor
Size: 6 genes in 2 operons
Method: comparative genomics reconstruction; positions are relative to the first gene's start codon
Biological process: Heat shock response
Effector: Heat shock
Regulator family: HrcA
Regulator locus tag: lse_1392
Regulog: HrcA - Listeriaceae

Regulated operons:
Operon groS-groL
  Site: TTAGCACTCTAATGTGTCGAGTGCTAA at -64 (score 7.6)
  groS (lse_2058): Heat shock protein 60 family co-chaperone GroES
  groL (lse_2057): Heat shock protein 60 family chaperone GroEL
Operon hrcA-grpE-dnaK-dnaJ
  Site: TTAGCACTTGACGTTATTGAGTGCTAA at -41 (score 7.5)
  hrcA (lse_1392): Heat shock response transcriptional regulator HrcA, HrcA family
  grpE (lse_1391): Heat shock protein GrpE
  dnaK (lse_1390): Chaperone protein DnaK
  dnaJ (lse_1389): Chaperone protein DnaJ
